Dimethenamid: biotransformation pathway (enviPath, EAWAG-SOIL)

Since released carbon dioxide was not analysed total recoveries from German soil incubations decreased to 68 and 65 % AR. The amount of extractable radioactivity continuously decreased to 25.2 % AR (BBA 2.2) and 21.6 % AR (BBA 2.3) at the end of the incubation. At the same time bound residues increased to 42.3 % AR (BBA 2.2) and 43.5 % AR (BBA 2.3). The non-polar fraction of the SPE eluate mainly consisted of the active substance whereas the major metabolites were found in the polar fraction. The distribution of recovered radioactivity is summarised in Table B.8.1-6. Dimethenamid was extensively metabolised leaving ≤ 2 % AR after 119 days. The major degradation products were oxalamide metabolite M23, the sulfonic acid metabolite M27 and M31. Metabolite M27 exceeded in two soils 10 % AR reaching a maximum of 12.7 % AR in sandy loam 2.3 at day 42. Metabolite M23 reached a maximum of 10.2 % AR in sandy loam 2.3 at day 28. At the end of the study major metabolites declined to 4.5 – 7.1 % AR (M27) and 1.7 – 3.1 % AR (M23), respectively. None of the unidentified components exceeded 4 % AR.